Left side:
- an alpha-L-Fuc-(1->2)-beta-D-Gal-(1->4)-beta-D-GlcNAc derivative [α-L-fucosyl-(1→2)-β-D-galactosyl-(1→4)-N-acetyl-β-D-glucosaminide]: CHEBI:133510; formula C20H34NO15R, charge 0; SMILES *O[C@@H]1O[C@H](CO)[C@@H](O[C@@H]2O[C@H](CO)[C@H](O)[C@H](O)[C@H]2O[C@@H]2O[C@@H](C)[C@@H](O)[C@@H](O)[C@@H]2O)[C@H](O)[C@H]1NC(C)=O
- H2O [water]: CHEBI:15377; formula H2O, charge 0; SMILES O
Right side:
- a beta-D-galactosyl-(1->4)-N-acetyl-beta-D-glucosaminyl derivative [β-D-galactosyl-(1→4)-N-acetyl-β-D-glucosaminide]: CHEBI:133507; formula C14H24NO11R, charge 0; SMILES *O[C@@H]1O[C@H](CO)[C@@H](O[C@@H]2O[C@H](CO)[C@H](O)[C@H](O)[C@H]2O)[C@H](O)[C@H]1NC(C)=O
- L-fucose [L-fucopyranose]: CHEBI:2181; formula C6H12O5, charge 0; SMILES C[C@@H]1OC(O)[C@@H](O)[C@H](O)[C@@H]1O
Reaction SMILES (left to right): *O[C@@H]1O[C@H](CO)[C@@H](O[C@@H]2O[C@H](CO)[C@H](O)[C@H](O)[C@H]2O[C@@H]2O[C@@H](C)[C@@H](O)[C@@H](O)[C@@H]2O)[C@H](O)[C@H]1NC(C)=O.[H]O[H]>>*O[C@@H]1O[C@H](CO)[C@@H](O[C@@H]2O[C@H](CO)[C@H](O)[C@H](O)[C@H]2O)[C@H](O)[C@H]1NC(C)=O.C[C@@H]1OC(O)[C@@H](O)[C@H](O)[C@@H]1O
Status: approved, chemically balanced.

Literature: PMID:36997505

These participants make up RHEA:82807: an alpha-L-Fuc-(1->2)-beta-D-Gal-(1->4)-beta-D-GlcNAc derivative + H2O = a beta-D-galactosyl-(1->4)-N-acetyl-beta-D-glucosaminyl derivative + L-fucose
